Reaction: (11S,12R)-epoxy-(5Z,8Z,14Z)-eicosatrienoate (MNXM163015) + H2O (WATER) = 11,12-dihydroxy-(5Z,8Z,14Z)-eicosatrienoate (MNXM8007)
Mass and charge balanced.

The same reaction in each source database:
- KEGG: 11,12-EET + H2O <=> 11,12-DHET
- MetaCyc: 11,12-EET + H2O => 11,12-DiHETrE
- Rhea: 11,12-epoxy-(5Z,8Z,14Z)-eicosatrienoate + H2O = 11,12-dihydroxy-(5Z,8Z,14Z)-eicosatrienoate
- SABIO-RK: H2O + 11,12-EET = 11,12-DHET
- ModelSEED: H2O + 11,12-EET = 11,12-DHET
- VMH: Water + 11,12-EET => 11,12-Dihydroxy-5Z,8Z,14Z-Eicosatrienoic Acid

Names: 11,12-EET hydrolase; R07109; soluble epoxide hydrolase
EC numbers: 3.3.2.10 (soluble epoxide hydrolase)
Source identifiers: KEGG R07109, MetaCyc RXN-23425, Rhea 44044, SABIO-RK 7612, ModelSEED rxn04912, VMH HMR_0953
MetaNetX MNXR110817
